# Isradipine Action Pathway (SMP0000378, PW000393)

Organism: Homo sapiens
Category: Metabolite Pathway / Drug Action

## Summary
Isradipine (also known as DynaCirc or Prescal) is a calcium channel blocker within dihydropyridine (DHP) class that can be used for treating high blood pressure and essential hypertension. There are at least 5 different types of calcium channels in human which are L-, N-, P/Q-, R- and T-type. Isradipine only targets the L-type that mediate muscle cell contraction by binding for stabilizing their inactive conformation. Inactivated calcium channel are more frequent in smooth muscle cells because of longer depolarizations. This pathway demonstrates the binding of isradipine on arterial smooth muscle cells inhibits the influx of calcium ions, which lead to decreased arterial smooth muscle contractility and subsequent vasoconstriction. Calcium ion enters the cell and bind to calmodulin, and then calcium-bound calmodulin binds and activates myosin light chain kinase (MLCK). Activated myosin light chain kinase (MLCK) can phosphorylate subunit of myosin, which is an important step for muscle contraction. Therefore, binding and inhibiting of calcium channels can lead to inhibition of influx of calcium that result in decreased contractile activity (vasodilation). Vasodilatory effects can reduced the blood pressure.

## Reactions and transport
1. Transport: 3 Sodium [Extracellular Space] + Calcium [Cytosol] => Calcium [Extracellular Space] + 3 Sodium [Cytosol]; transporter: Sodium/calcium exchanger 1 (SLC8A1)
2. Transport: Potassium [Cytosol] => Potassium [Extracellular Space]; transporter: Potassium channel subfamily K member 1 (KCNK1), ATP-sensitive inward rectifier potassium channel (IKATP) (KCNJ8, ABCC8, KCNJ11, ABCC9), Voltage-gated rapid delayed rectifying potassium channel (IKr) (KCNE2, KCNH2, ALG10B), Inward rectifier potassium channel (IK1) (KCNJ2, KCNJ4), Voltage-gated slow delayed rectifying potassium channel (IK5) (KCNQ1, KCNE1), Voltage-gated ultra rapid delayed rectifying potassium channel (DLG1, KCNA5), Voltage-gated rapidly activating transient outward delayed rectifying potassium channel (IKto) (KCNIP2, KCND3), Acetylcholine-activated potassium channel (IKACh) (KCNJ5, KCNJ3)
3. Transport: Sodium [Extracellular Space] + Potassium [Cytosol] => Sodium [Cytosol] + Potassium [Extracellular Space]; transporter: Potassium/sodium hyperpolarization-activated cyclic nucleotide-gated channel 4 (HCN4)
4. Transport: 3 Sodium [Cytosol] + 2 Potassium [Extracellular Space] => 3 Sodium [Extracellular Space] + 2 Potassium [Cytosol]; transporter: Sodium/potassium ATPase (ATP1B2, ATP1A1, ATP1B1, FXYD2, ATP1A4, ATP1A2, ATP1B3, ATP1A3)
5. Transport: Sodium [Extracellular Space] => Sodium [Cytosol]; transporter: Voltage-gated sodium channel (INa) (SCN5A, SNTB1, SNTB2, SNTA1)
6. Transport: Calcium [Extracellular Space] => Calcium [Cytosol]; transporter: Voltage-gated T-type calcium channel (ICaT) (CACNA1G, CACNA1H), Voltage-depenent L-type calcium channel (CACNA2D2, CACNB1, CACNA1C)
7. Transport: Calcium [Cytosol] => Calcium [sarcoplasmic reticulum]; transporter: Ryanodine receptor 2 (RYR2)
8. Adenosine triphosphate [Cardiomyocyte, Cytosol] + Water [Cardiomyocyte, Cytosol] + Calcium [Cardiomyocyte, Cytosol] => Adenosine diphosphate [Cardiomyocyte, Cytosol] + Phosphate [Cardiomyocyte, Cytosol] + Calcium [Cardiomyocyte, sarcoplasmic reticulum]; catalysed by Sarcoplasmic/endoplasmic reticulum calcium ATPase 2 (ATP2A2) in sarcoplasmic reticulum; EC 3.6.3.8
9. Troponin + Calcium => Calcium_Troponin; in Cytoplasm

## Regulation
Inhibition (-): isradipine inhibition of voltage-dependent L-type calcium channel; Isradipine; Voltage-depenent L-type calcium channel (CACNA2D2, CACNA1C, CACNB1) [Cell Membrane]
Activation (+): cAMP-dependent protein kinase catalytic subunit alpha (PRKACA) [Cytosol]; cAMP-dependent protein kinase type I-alpha regulatory subunit (PRKAR1A) [Cytosol]; G-protein signalling cascade; Beta-1 adrenergic receptor (ADRB1) [Cell Membrane]
Activation (+): cAMP-dependent protein kinase catalytic subunit alpha (PRKACA) [Cytosol]; cAMP-dependent protein kinase catalytic subunit alpha activates Voltage-depenent L-type calcium channel; Voltage-depenent L-type calcium channel (CACNA2D2, CACNA1C, CACNB1) [Cell Membrane]
Activation (+): cAMP-dependent protein kinase catalytic subunit alpha (PRKACA) [Cytosol]; cAMP-dependent protein kinase catalytic subunit alpha activates Ryanodine receptor 2; Ryanodine receptor 2 (RYR2) [sarcoplasmic reticulum]
Activation (+): Calcium [Cytosol]; Calcium activates Ryanodine receptor 2; Ryanodine receptor 2 (RYR2) [sarcoplasmic reticulum]
Activation (+): G-protein signalling cascade; Muscarinic acetylcholine receptor M2 (CHRM2) [Cell Membrane]; Acetylcholine-activated potassium channel (IKACh) (KCNJ5, KCNJ3)
Inhibition (-): Cardiac phospholamban inhibits Sarcoplasmic/endoplasmic reticulum calcium ATPase 2; Sarcoplasmic/endoplasmic reticulum calcium ATPase 2 (ATP2A2); Cardiac phospholamban (PLN) [sarcoplasmic reticulum]
[Calcium:Troponin] activates (+) Tropomyosin (TPM1, TPM2)

## Linked pathways
Muscle Contraction via Tropomyosin; isradipine inhibition of voltage-dependent L-type calcium channel; G-protein signalling cascade; Cardiac phospholamban inhibits Sarcoplasmic/endoplasmic reticulum calcium ATPase 2; cAMP-dependent protein kinase catalytic subunit alpha activates Voltage-depenent L-type calcium channel; cAMP-dependent protein kinase catalytic subunit alpha activates Ryanodine receptor 2; Calcium activates Ryanodine receptor 2

## Proteins
Sodium/potassium-transporting ATPase subunit alpha-3 (ATP1A3, P13637); Ryanodine receptor 2 (RYR2, Q92736); ATP-binding cassette sub-family C member 8 (ABCC8, Q09428); Sodium channel protein type 5 subunit alpha (SCN5A, Q14524); ATPase, (Na+)/K+ transporting, beta 4 polypeptide (B7ZKV8); Sodium/potassium-transporting ATPase subunit gamma (FXYD2, P54710); Beta-1-syntrophin (SNTB1, Q13884); Troponin; ATP-binding cassette sub-family C member 9 (ABCC9, O60706); Sodium/potassium-transporting ATPase subunit beta-3 (ATP1B3, P54709); Potassium voltage-gated channel subfamily A member 5 (KCNA5, P22460); Disks large homolog 1 (DLG1, Q12959); Sarcoplasmic/endoplasmic reticulum calcium ATPase 2 (ATP2A2, P16615); Sodium/calcium exchanger 1 (SLC8A1, P32418); Inward rectifier potassium channel 2 (KCNJ2, P63252); Muscarinic acetylcholine receptor M2 (CHRM2, P08172); cAMP-dependent protein kinase catalytic subunit alpha (PRKACA, P17612); Sodium/potassium-transporting ATPase subunit beta-1 (ATP1B1, P05026); Sodium/potassium-transporting ATPase subunit beta-2 (ATP1B2, P14415); Voltage-dependent L-type calcium channel subunit alpha-1C (CACNA1C, Q13936); Potassium voltage-gated channel subfamily H member 2 (KCNH2, Q12809); Beta-2-syntrophin (SNTB2, Q13425); Alpha-1-syntrophin (SNTA1, Q13424); Potassium voltage-gated channel subfamily KQT member 1 (KCNQ1, P51787); Sodium/potassium-transporting ATPase subunit alpha-4 (ATP1A4, Q13733); Cardiac phospholamban (PLN, P26678); Potassium/sodium hyperpolarization-activated cyclic nucleotide-gated channel 4 (HCN4, Q9Y3Q4); Sodium/potassium-transporting ATPase subunit alpha-1 (ATP1A1, P05023); Voltage-dependent calcium channel subunit alpha-2/delta-2 (CACNA2D2, Q9NY47); Voltage-dependent T-type calcium channel subunit alpha-1G (CACNA1G, O43497); ATP-sensitive inward rectifier potassium channel 11 (KCNJ11, Q14654); Voltage-dependent T-type calcium channel subunit alpha-1H (CACNA1H, O95180); Voltage-dependent L-type calcium channel subunit beta-1 (CACNB1, Q02641); Beta-1 adrenergic receptor (ADRB1, P08588); cAMP-dependent protein kinase type I-alpha regulatory subunit (PRKAR1A, P10644); Potassium voltage-gated channel subfamily E member 1 (KCNE1, P15382); Kv channel-interacting protein 2 (KCNIP2, Q9NS61); Potassium voltage-gated channel subfamily E member 2 (KCNE2, Q9Y6J6); G protein-activated inward rectifier potassium channel 1 (KCNJ3, P48549); G protein-activated inward rectifier potassium channel 4 (KCNJ5, P48544); Inward rectifier potassium channel 4 (KCNJ4, P48050); Potassium voltage-gated channel subfamily D member 3 (KCND3, Q9UK17); Potassium channel subfamily K member 1 (KCNK1, O00180); Sodium/potassium-transporting ATPase subunit alpha-2 (ATP1A2, P50993); ATP-sensitive inward rectifier potassium channel 8 (KCNJ8, Q15842); Putative Dol-P-Glc:Glc(2)Man(9)GlcNAc(2)-PP-Dol alpha-1,2-glucosyltransferase (ALG10B, Q5I7T1); Tropomyosin beta chain (TPM2, P07951); Tropomyosin alpha-1 chain (TPM1, P09493)

## Metabolites
Adenosine diphosphate; Adenosine triphosphate; Calcium; Isradipine; Phosphate; Potassium; Sodium; Water

## References
PMID 1316612, PMID 8392192, PMID 7959794, PMID 9880589, PMID 10766861, PMID 10762351, PMID 1385409, PMID 1309651, PMID 7916667, PMID 2430951, PMID 7536695, PMID 14702039, PMID 12953268, PMID 12539047